# C1b-C1c:*-C1c:C5a+O1a-C5a+O1a
KEGG reaction class RC00603 (atom-type changes at the reaction centre, the different atoms and the matched atoms)

## Substrate-product pairs
* Glycerone phosphate / 2-Deoxy-5-keto-D-gluconic acid 6-phosphate
* Glycerone phosphate / 2-Amino-4,5-dihydroxy-6-oxo-7-(phosphooxy)heptanoate
* Glycerone phosphate / D-Ribulose 1-phosphate
* Glycerone phosphate / L-Rhamnulose 1-phosphate
* Glycerone phosphate / Sedoheptulose 1,7-bisphosphate
* Glycerone phosphate / L-Fuculose 1-phosphate

## Reactions
* 2-Deoxy-5-keto-D-gluconic acid 6-phosphate <=> 3-Oxopropanoate + Glycerone phosphate (R05378)
* 2-Amino-4,5-dihydroxy-6-oxo-7-(phosphooxy)heptanoate <=> Glycerone phosphate + L-Aspartate 4-semialdehyde (R10673)
* D-Ribulose 1-phosphate <=> Glycerone phosphate + Glycolaldehyde (R12696)
* L-Rhamnulose 1-phosphate <=> Glycerone phosphate + (S)-Lactaldehyde (R02263)
* Sedoheptulose 1,7-bisphosphate <=> Glycerone phosphate + D-Erythrose 4-phosphate (R01829)
* L-Fuculose 1-phosphate <=> Glycerone phosphate + (S)-Lactaldehyde (R02262)

## Pathways
* Pentose and glucuronate interconversions (rn00040)
* Fructose and mannose metabolism (rn00051)
* Inositol phosphate metabolism (rn00562)
* Glyoxylate and dicarboxylate metabolism (rn00630)
* Carbon fixation by Calvin cycle (rn00710)
* Metabolic pathways (rn01100)
* Microbial metabolism in diverse environments (rn01120)
* Carbon metabolism (rn01200)

## Orthologs
* fructose-bisphosphate aldolase, class I [EC:4.1.2.13] (K01623)
* fructose-bisphosphate aldolase, class II [EC:4.1.2.13] (K01624)
* L-fuculose-phosphate aldolase [EC:4.1.2.17] (K01628)
* rhamnulose-1-phosphate aldolase [EC:4.1.2.19] (K01629)
* ribulose 1-phosphate aldolase [EC:4.1.2.-] (K01636)
* 6-phospho-5-dehydro-2-deoxy-D-gluconate aldolase [EC:4.1.2.29] (K03339)
* fructose-bisphosphate aldolase, class I [EC:4.1.2.13] (K11645)
* 2-amino-4,5-dihydroxy-6-oxo-7-(phosphooxy)heptanoate synthase [EC:4.1.2.56] (K18287)
